Ligand: Octanol
Organism: Homo sapiens

Receptors in cell-cell communication lists:
1. CFTR (Cystic fibrosis transmembrane conductance regulator): listed by MetaLinksDB; metabolite activation; score 722
2. GJA1 (Gap junction alpha-1 protein): listed by MetaLinksDB; metabolite inhibition
3. GJA10 (Gap junction alpha-10 protein): listed by MetaLinksDB; metabolite inhibition
4. GJA3 (Gap junction alpha-3 protein): listed by MetaLinksDB; metabolite inhibition
5. GJA4 (Gap junction alpha-4 protein): listed by MetaLinksDB; metabolite inhibition
6. GJA5 (Gap junction alpha-5 protein): listed by MetaLinksDB; metabolite inhibition
7. GJA8 (Gap junction alpha-8 protein): listed by MetaLinksDB; metabolite inhibition
8. GJA9 (Gap junction alpha-9 protein): listed by MetaLinksDB; metabolite inhibition
9. GJB1 (Gap junction beta-1 protein): listed by MetaLinksDB; metabolite inhibition
10. GJB2 (Gap junction beta-2 protein): listed by MetaLinksDB; metabolite inhibition
11. GJB3 (Gap junction beta-3 protein): listed by MetaLinksDB; metabolite inhibition
12. GJB4 (Gap junction beta-4 protein): listed by MetaLinksDB; metabolite inhibition
13. GJB5 (Gap junction beta-5 protein): listed by MetaLinksDB; metabolite inhibition
14. GJB6 (Gap junction beta-6 protein): listed by MetaLinksDB; metabolite inhibition
15. GJB7 (Gap junction beta-7 protein): listed by MetaLinksDB; metabolite inhibition
16. GJC1 (Gap junction gamma-1 protein): listed by MetaLinksDB; metabolite inhibition
17. GJC2 (Gap junction gamma-2 protein): listed by MetaLinksDB; metabolite inhibition
18. GJC3 (Gap junction gamma-3 protein): listed by MetaLinksDB; metabolite inhibition
19. GJD2 (Gap junction delta-2 protein): listed by MetaLinksDB; metabolite inhibition
20. GJD3 (Gap junction delta-3 protein): listed by MetaLinksDB; metabolite inhibition
21. GJD4 (Gap junction delta-4 protein): listed by MetaLinksDB; metabolite inhibition
22. GJE1 (Gap junction epsilon-1 protein): listed by MetaLinksDB; metabolite inhibition